CPD-5166 (cpd24559) in ModelSEED biochemistry

formula C138H228N2O52P2, charge -2, mass 2808.0; SMILES CC(=O)N[C@H]1[C@H](O[C@H]2[C@H](O)[C@@H](NC(C)=O)[C@@H](OP(=O)([O-])OP(=O)([O-])OCCC(C)CC/C=C(/C)CC/C=C(/C)CC/C=C(/C)CC/C=C(/C)CC/C=C(/C)CC/C=C(/C)CC/C=C(/C)CC/C=C(/C)CC/C=C(/C)CC/C=C(/C)CC/C=C(/C)CC/C=C(/C)CC/C=C(\C)CC/C=C(\C)CCC=C(C)C)O[C@@H]2CO)O[C@H](CO)[C@@H](O[C@@H]2O[C@H](CO[C@H]3O[C@H](CO)[C@@H](O)[C@H](O[C@H]4O[C@H](CO)[C@@H](O)[C@H](O)[C@@H]4O[C@H]4O[C@H](CO)[C@@H](O)[C@H](O)[C@@H]4O)[C@@H]3O)[C@@H](O)[C@H](O[C@H]3O[C@H](CO)[C@@H](O)[C@H](O)[C@@H]3O[C@H]3O[C@H](CO)[C@@H](O)[C@H](O)[C@@H]3O[C@H]3O[C@H](CO)[C@@H](O)[C@H](O)[C@@H]3O)[C@@H]2O)[C@@H]1O; InChIKey VNYRSEASZNQGSH-HIVFMZMKSA-L

Synonyms: a (mannosyl)7-(N-acetylglucosaminyl)2-diphosphodolichol; an {alpha-D-mannosyl-(1->2)-alpha-D-mannosyl-(1->2)-alpha-D-mannosyl-(1->3)-[alpha-D-mannosyl-(1->2)-alpha-D-mannosyl-(1->3)-alpha-D-mannosyl-(1,6)]-beta-D-mannosyl-(1->4)-N-acetyl-beta-D-glucosaminyl-(1->4)-N-acetyl-D-glucosaminyl}diphosphodolichol; {alpha-D-mannosyl-(1->2)-alpha-D-mannosyl-(1->2)-alpha-D-mannosyl-(1->3)-[alpha-D-mannosyl-(1->2)-alpha-D-mannosyl-(1->3)-alpha-D-mannosyl-(1,6)]-beta-D-mannosyl-(1->4)-N-acetyl-beta-D-glucosaminyl-(1->4)-N-acetyl-D-glucosaminyl}diphosphodolichol

MetaCyc CPD-5166

Formed in:
- CPD-171 + CPD-5165 <=> H+ + CPD-5166 + DOLICHOLP (rxn24089, EC 2.4.1.259)
Consumed in:
- CPD-171 + CPD-5166 <=> H+ + CPD-5167 + DOLICHOLP (rxn24091, EC 2.4.1.260)